allose kinase
Rhea reaction RHEA:14805

Enzyme classification: EC 2.7.1.55, allose kinase
Equation: D-allose + ATP = D-allose 6-phosphate + ADP + H(+)
Left side:
- D-allose [aldehydo-D-allose]: CHEBI:40822; formula C6H12O6, charge 0; SMILES O=C[C@H](O)[C@H](O)[C@H](O)[C@H](O)CO
- ATP [ATP(4−)]: CHEBI:30616; formula C10H12N5O13P3, charge -4; SMILES Nc1ncnc2c1ncn2[C@@H]1O[C@H](COP(=O)([O-])OP(=O)([O-])OP(=O)([O-])[O-])[C@@H](O)[C@H]1O
Right side:
- D-allose 6-phosphate [D-allose 6-phosphate(2−)]: CHEBI:58328; formula C6H11O9P, charge -2; SMILES O=C[C@H](O)[C@H](O)[C@H](O)[C@H](O)COP(=O)([O-])[O-]
- ADP [ADP(3−)]: CHEBI:456216; formula C10H12N5O10P2, charge -3; SMILES Nc1ncnc2c1ncn2[C@@H]1O[C@H](COP(=O)([O-])OP(=O)([O-])[O-])[C@@H](O)[C@H]1O
- H(+) [hydron]: CHEBI:15378; formula H, charge 1; SMILES [H+]
Reaction SMILES (left to right): [H]C(=O)[C@H](O)[C@H](O)[C@H](O)[C@H](O)CO.NC1=NC=NC2=C1N=CN2[C@@H]1O[C@H](COP(=O)([O-])OP(=O)([O-])OP(=O)([O-])[O-])[C@@H](O)[C@H]1O>>[H]C(=O)[C@H](O)[C@H](O)[C@H](O)[C@H](O)COP(=O)([O-])[O-].NC1=NC=NC2=C1N=CN2[C@@H]1O[C@H](COP(=O)([O-])OP(=O)([O-])[O-])[C@@H](O)[C@H]1O.[H+]
Status: approved, chemically balanced.
Gene Ontology function: GO:0008787 D-allose kinase activity
Cross-references: EcoCyc ALLOSE-KINASE-RXN; MetaCyc ALLOSE-KINASE-RXN; KEGG R03576
Comment: Published in: Gibbins, L.N. and Simpson, F.J. The purification and properties of D-allose-6-kinase from Aerobacter aerogenes. Can. J. Microbiol. 9 (1963) 769–779.
Specific form of: a D-hexose + ATP = a D-hexose 6-phosphate + ADP + H(+) (RHEA:22740)

Enzymes curated in Swiss-Prot (1 proteins, 1 organisms):
- Escherichia coli (strain K12): alsK, D-allose kinase (P32718; experimental; PMID:17979299)

Literature: PMID:17979299
